MNXR101043: Transport of Leucylglycine by the apical PEPT1 amino acid transporters across the brush border cells of the enterocytes of the intestine and renal cells

Reaction: PMF [side 1] + Leu-Gly [side 1] = PMF [side 2] + Leu-Gly [side 2]
Mass and charge balanced. Transport between compartments.

The same reaction in each source database:
- BiGG LEUGLYPEPT1tc (Transport of Leucylglycine by the apical PEPT1 amino acid transporters across the brush border cells of the enterocytes of the intestine and renal cells): H+ [cytosol] + Leucylglycine [cytosol] = H+ [extracellular] + Leucylglycine [extracellular]
- VMH LEUGLYPEPT1tc: h [extracellular] + Leucylglycine [extracellular] => h [cytosol] + Leucylglycine [cytosol]
